# AH receptor-interacting protein
KEGG ortholog K17767
Symbol: AIP, XAP2

[Pathways]
- Cushing syndrome (map04934)
- Chemical carcinogenesis - receptor activation (map05207)

[Diseases]
- Leber congenital amaurosis (H00837)
- Pituitary adenomas (H01102)
- Cushing syndrome (H01431)
- Acromegaly (H01483)
- Excessive secretion of growth hormone (H01864)

[Functional classification]
- KEGG Orthology (KO) > Brite Hierarchies > Protein families: genetic information processing > Mitochondrial biogenesis
- Mitochondrial biogenesis > Mitochondrial protein import machinery > Endoplasmic reticulum membrane and cytosol > Other ER-memrane and cytosol factors

[Genes in model organisms]
- Homo sapiens (human): AIPL1, AIP
- Mus musculus (house mouse): Aipl1, Aip
- Drosophila melanogaster (fruit fly): CG1847
- Caenorhabditis elegans (nematode): aipr-1
- Rattus norvegicus (rat): Aip, Aipl1
- Danio rerio (zebrafish): LOC100534741, aipl1, aip

[Cross-references]
- GO: 0036004

[References]
- Yano M et al. AIP is a mitochondrial import mediator that binds to both import receptor Tom20 and preproteins. J Cell Biol 163:45-56 (2003) doi:10.1083/jcb.200305051
- Georgitsi M et al. Aryl hydrocarbon receptor interacting protein (AIP) gene mutation analysis in children and adolescents with sporadic pituitary adenomas. Clin Endocrinol (Oxf) 69:621-7 (2008) doi:10.1111/j.1365-2265.2008.03266.x
- Kuzhandaivelu N et al. XAP2, a novel hepatitis B virus X-associated protein that inhibits X transactivation. Nucleic Acids Res 24:4741-50 (1996) PMID:8972861
